# Aposome complex

Organism: Homo sapiens
Source: CORUM
Cell line: apoptotic THP.1 cells or THP.1 cells, dATP activated
Purification: cosedimentation; molecular sieving
Reference: PMID 10428850

Subunits (4):
- CASP9 (caspase 9): Caspase-9
- CASP7 (caspase 7): Caspase-7
- CASP3 (caspase 3): Caspase-3
- APAF1 (apoptotic peptidase activating factor 1): Apoptotic protease-activating factor 1

Functions: apoptotic process
